# codY regulon

Organism: Bacillus subtilis subsp. subtilis str. 168
Source: Abasy Atlas

Activated targets (19):
- pksF (BSU17140), polyketide biosynthesis malonyl-ACP decarboxylase PksF: weak evidence
- acpK (BSU17130), polyketide biosynthesis acyl-carrier-protein AcpK: weak evidence
- metQ (BSU32730), methionine import ATP-binding protein MetN: weak evidence
- metN (BSU32750), methionine-binding lipoprotein MetQ: weak evidence
- pksC (BSU17100), polyketide biosynthesis malonyl CoA-acyl carrier protein transacylase PksC: weak evidence
- pksG (BSU17150), polyketide biosynthesis 3-hydroxy-3-methylglutaryl-ACP synthase PksG: weak evidence
- pksD (BSU17110), polyketide biosynthesis acyltransferase homolog PksD: weak evidence
- pksE (BSU17120), polyketide biosynthesis protein PksE: weak evidence
- pksJ (BSU17180), polyketide synthase PksJ: weak evidence
- pksH (BSU17160), polyketide biosynthesis enoyl-CoA hydratase PksH: weak evidence
- pksI (BSU17170), polyketide biosynthesis enoyl-CoA isomerase PksI: weak evidence
- pksN (BSU17210), polyketide synthase PksN: weak evidence
- pksL (BSU17190), polyketide synthase PksL: weak evidence
- pksM (BSU17200), polyketide synthase PksM: weak evidence
- pksR (BSU17220), polyketide synthase PksR: weak evidence
- guaB (BSU00090), inosine-5'-monophosphate dehydrogenase: weak evidence
- guaC (BSU32130), GMP reductase: weak evidence
- ackA (BSU29470), acetate kinase: weak evidence
- metP (BSU32740), methionine import system permease protein MetP: weak evidence

Repressed targets (169):
- yxbD (BSU39870), hypothetical protein: weak evidence
- yxbA (BSU39900), hypothetical protein: weak evidence
- yxbC (BSU39880), hypothetical protein: weak evidence
- yxbB (BSU39890), hypothetical protein: weak evidence
- clpY (BSU16160), two-component ATP-dependent protease (ATPase and chaperone): weak evidence
- clpQ (BSU16150), ATP-dependent protease subunit ClpQ: weak evidence
- yhjC (BSU10460), membrane protein: weak evidence
- hag (BSU35360), flagellin: weak evidence
- codY (BSU16170), GTP-sensing transcriptional pleiotropic repressor CodY: weak evidence
- ypmP (BSU21760), hypothetical protein: weak evidence
- leuD (BSU28250), 3-isopropylmalate dehydratase small subunit: weak evidence
- leuB (BSU28270), 3-isopropylmalate dehydrogenase: weak evidence
- leuC (BSU28260), 3-isopropylmalate dehydratase large subunit: weak evidence
- leuA (BSU28280), 2-isopropylmalate synthase: weak evidence
- phrC (BSU03780), phosphatase RapC inhibitor: weak evidence
- ylxH (BSU16410), flagellum site-determining protein YlxH: weak evidence
- flgG (BSU16290), flagellar basal-body rod protein FlgG: weak evidence
- phrE (BSU25840), phosphatase RapE inhibitor: weak evidence
- rapC (BSU03770), response regulator aspartate phosphatase C: weak evidence
- mpr (BSU02240), extracellular metalloprotease: weak evidence
- asnH (BSU39920), asparagine synthetase 2: weak evidence
- rocD (BSU40340), ornithine aminotransferase: weak evidence
- rocE (BSU40330), amino acid permease RocE: weak evidence
- rocF (BSU40320), arginase: weak evidence
- rocA (BSU37780), 1-pyrroline-5-carboxylate dehydrogenase: weak evidence
- rocB (BSU37770), arginine utilization protein RocB: weak evidence
- rocC (BSU37760), amino acid permease RocC: weak evidence
- ureB (BSU36650), urease subunit beta: weak evidence
- ureC (BSU36640), urease subunit alpha: weak evidence
- ureA (BSU36660), urease subunit gamma: weak evidence
- dppA (BSU12920), D-aminopeptidase: weak evidence
- dppB (BSU12930), dipeptide transport system permease protein DppB: weak evidence
- dppC (BSU12940), dipeptide transport system permease protein DppC: weak evidence
- dppD (BSU12950), dipeptide transport ATP-binding protein DppD: weak evidence
- bfmBAA (BSU24050), branched-chain alpha-keto acid dehydrogenase E1 subunit: weak evidence
- bfmBAB (BSU24040), branched-chain alpha-keto acid dehydrogenase E1 subunit: weak evidence
- rapE (BSU25830), response regulator aspartate phosphatase E: weak evidence
- yufP (BSU31560), ABC transporter permease: weak evidence
- dppE (BSU12960), dipeptide ABC transporter substrate-binding protein: weak evidence
- flhB (BSU16380), flagellar biosynthetic protein FlhB: weak evidence
- flhA (BSU16390), flagellar biosynthesis protein FlhA: weak evidence
- flhF (BSU16400), flagellar biosynthesis protein FlhF: weak evidence
- citB (BSU18000), aconitate hydratase: weak evidence
- cheW (BSU16440), chemotaxis protein CheW: weak evidence
- bacD (BSU37710), alanine-anticapsin ligase BacD: weak evidence
- bacB (BSU37730), bacilysin biosynthesis protein BacB: weak evidence
- bacC (BSU37720), bacilysin biosynthesis oxidoreductase: weak evidence
- bacA (BSU37740), bacilysin biosynthesis protein BacA: weak evidence
- ylmA (BSU15340), ABC transporter ATP-binding protein: weak evidence
- cheY (BSU16330), chemotaxis protein CheY: weak evidence
- cheD (BSU16460), chemoreceptor glutamine deamidase CheD: weak evidence
- cheB (BSU16420), chemotaxis response regulator protein-glutamate methylesterase: weak evidence
- cheC (BSU16450), Chey-P phosphatase CheC: weak evidence
- cheA (BSU16430), chemotaxis protein CheA: weak evidence
- tyrS1 (BSU29670), tyrosyl-tRNA synthetase: weak evidence
- ylzI (BSU16299), hypothetical protein: weak evidence
- frlB (BSU32610), fructosamine deglycase FrlB: weak evidence
- frlD (BSU32570), fructosamine kinase FrlD: weak evidence
- braB (BSU29600), branched-chain amino acid transport system carrier protein BraB: weak evidence
- oppC (BSU11450), oligopeptide transport system permease protein OppC: weak evidence
- oppB (BSU11440), oligopeptide transport system permease protein OppB: weak evidence
- oppD (BSU11460), oligopeptide transport ATP-binding protein OppD: weak evidence
- oppF (BSU11470), oligopeptide transport ATP-binding protein OppF: weak evidence
- BSU_29679: weak evidence
- oppA (BSU11430), oligopeptide ABC transporter binding lipoprotein: weak evidence
- hutU (BSU39360), urocanate hydratase: weak evidence
- comS (BSU03500), competence protein S: weak evidence
- isp (BSU13190), farnesyl diphosphate synthase: weak evidence
- yuiA (BSU32090), hypothetical protein: weak evidence
- hutP (BSU39340), anti-terminator HutP: weak evidence
- hutM (BSU39390), histidine permease: weak evidence
- yurM (BSU32580), fructose-amino acid permease: weak evidence
- comK (BSU10420), competence transcription factor: weak evidence
- yurO (BSU32600), fructose amino acid-binding lipoprotein: weak evidence
- hutI (BSU39370), imidazolonepropionase: weak evidence
- hutH (BSU39350), histidine ammonia-lyase: weak evidence
- yurJ (BSU32550), ABC transporter ATP-binding protein: weak evidence
- carB (BSU11240), carbamoyl-phosphate synthase arginine-specific large chain: weak evidence
- argB (BSU11210), acetylglutamate kinase: weak evidence
- argC (BSU11190), N-acetyl-gamma-glutamyl-phosphate reductase: weak evidence
- argD (BSU11220), acetylornithine aminotransferase: weak evidence
- argF (BSU11250), ornithine carbamoyltransferase: weak evidence
- nprE (BSU14700), bacillolysin: weak evidence
- yxnB (BSU39910), hypothetical protein: weak evidence
- thrB (BSU32240), homoserine kinase: weak evidence
- thrC (BSU32250), threonine synthase: weak evidence
- srfAA (BSU03480), surfactin synthase subunit 1: weak evidence
- appF (BSU11370), oligopeptide transport ATP-binding protein AppF: weak evidence
- amhX (BSU03010), amidohydrolase AmhX: weak evidence
- appD (BSU11360), oligopeptide transport ATP-binding protein AppD: weak evidence
- appC (BSU11400), oligopeptide transport system permease protein AppC: weak evidence
- appB (BSU11390), oligopeptide transport system permease protein AppB: weak evidence
- yqiS (BSU24090), phosphate BCFA and butyryl coenzyme A transferase: weak evidence
- yqiR (BSU24100), transcriptional regulator: weak evidence
- yqiT (BSU24080), branched-chain amino acid dehydrogenase: weak evidence
- yuiC (BSU32070), hypothetical protein: weak evidence
- acsA (BSU29680), acetyl-coenzyme A synthetase: weak evidence
- ykfD (BSU13000), oligopeptide transport ATP-binding protein YkfD: weak evidence
- ykfB (BSU12980), L-Ala-D/L-Glu epimerase: weak evidence
- ykfC (BSU12990), gamma-D-glutamyl-l-lysine endopeptidase: weak evidence
- kapB (BSU31460), kinase-associated lipoprotein B: weak evidence
- ykfA (BSU12970), murein peptide carboxypeptidase: weak evidence
- xerC (BSU16140), tyrosine recombinase XerC: weak evidence
- hutG (BSU39380), formimidoylglutamase: weak evidence
- ilvB (BSU28310), acetolactate synthase large subunit: weak evidence
- fliY (BSU16320), flagellar motor switch phosphatase FliY: weak evidence
- fliZ (BSU16340), flagellar biosynthetic protein FliZ: weak evidence
- fliQ (BSU16360), flagellar biosynthetic protein FliQ: weak evidence
- fliP (BSU16350), flagellar biosynthetic protein FliP: weak evidence
- fliR (BSU16370), flagellar biosynthetic protein FliR: weak evidence
- fliM (BSU16310), flagellar motor switch protein FliM: weak evidence
- fliL (BSU16300), flagellar protein FliL: weak evidence
- fliI (BSU16240), flagellum-specific ATP synthase: weak evidence
- yclM (BSU03790), aspartokinase 3: weak evidence
- fliK (BSU16270), flagellar hook-length control protein: weak evidence
- fliJ (BSU16250), flagellar FliJ protein: weak evidence
- fliE (BSU16200), flagellar hook-basal body complex protein FliE: weak evidence
- fliG (BSU16220), flagellar motor switch protein FliG: weak evidence
- fliF (BSU16210), flagellar M-ring protein: weak evidence
- vpr (BSU38090), minor extracellular protease vpr: weak evidence
- trmFO (BSU16130), tRNA:m(5)U-54 methyltransferase: weak evidence
- bfmBB (BSU24030), branched-chain alpha-keto acid dehydrogenase E2 subunit (lipoamide acyltransferase): weak evidence
- bfmBC (BSU24060), branched-chain alpha-keto acid dehydrogenase E3 subunit (dihydrolipoamide dehydrogenase): weak evidence
- ywfG (BSU37690), aspartate aminotransferase: weak evidence
- kinB (BSU31450), sporulation kinase B: weak evidence
- yhdG (BSU09460), branched-chain amino acid transporter or methylthioribose-degradation metabolite exporter: weak evidence
- ywfH (BSU37680), bacilysin biosynthesis oxidoreductase YwfH: weak evidence
- BSU11382, pseudo: weak evidence
- BSU11381, pseudo: weak evidence
- ylxF (BSU16260), FlaA locus 22.9 kDa protein: weak evidence
- aprE (BSU10300), subtilisin E: weak evidence
- sigD (BSU16470), RNA polymerase sigma-D factor: weak evidence
- hpr (BSU09990), MarR family transcriptional regulator: weak evidence
- hom (BSU32260), homoserine dehydrogenase: weak evidence
- yurN (BSU32590), fructose-amino acid permease: weak evidence
- ycgM (BSU03200), proline dehydrogenase 2: weak evidence
- ycgO (BSU03220), symporter: weak evidence
- ycgN (BSU03210), 1-pyrroline-5-carboxylate dehydrogenase 2: weak evidence
- ycgA (BSU03020), hypothetical protein: weak evidence
- argJ (BSU11200), arginine biosynthesis bifunctional protein ArgJ: weak evidence
- rapA (BSU12430), response regulator aspartate phosphatase A: weak evidence
- yufN (BSU31540), lipoprotein: weak evidence
- yufO (BSU31550), ABC transporter ATP-binding protein: weak evidence
- yxaM (BSU39930), MFS transporter: weak evidence
- phrA (BSU12440), phosphatase RapA inhibitor: weak evidence
- yufQ (BSU31570), ABC transporter permease: weak evidence
- yhjB (BSU10450), symporter: weak evidence
- gabP (BSU06310), GABA permease: weak evidence
- ylxG (BSU16280), flagellar hook capping protein: weak evidence
- bacE (BSU37700), bacilysin exporter BacE: weak evidence
- ilvH (BSU28300), acetolactate synthase small subunit: weak evidence
- ilvK (BSU38550), branched-chain amino acid aminotransferase: weak evidence
- ilvE (BSU02390), isoleucine-valine aminotransferase / aromatic amino acid aminotransferase: weak evidence
- ilvD (BSU21870), dihydroxy-acid dehydratase: weak evidence
- srfAC (BSU03510), surfactin synthase subunit 3: weak evidence
- srfAB (BSU03490), surfactin synthase subunit 2: weak evidence
- ilvA (BSU21770), threonine dehydratase: weak evidence
- srfAD (BSU03520), surfactin synthase thioesterase subunit: weak evidence
- ilvC (BSU28290), ketol-acid reductoisomerase: weak evidence
- yuiB (BSU32080), membrane protein: weak evidence
- ansZ (BSU02690), asparaginase: weak evidence
- carA (BSU11230), carbamoyl-phosphate synthase arginine-specific small chain: weak evidence
- buk (BSU24070), butyrate kinase: weak evidence
- swrB (BSU16480), coupling factor for flagellin transcription and translation: weak evidence
- flgC (BSU16190), flagellar basal-body rod protein FlgC: weak evidence
- flgB (BSU16180), flagellar basal body rod protein FlgB: weak evidence
- yneN (BSU18010), thioredoxin: weak evidence
- ybfJ (BSU02250), hypothetical protein: weak evidence
- fliH (BSU16230), flagellar assembly protein FliH: weak evidence

Regulator gene: BSU16170, transcriptional regulator, GTP and BCAA-dependent
